UMP biosynthesis via salvage pathway in Shewanella piezotolerans (strain WP3 / JCM 13877)

Class: Pyrimidine metabolism

Sub-pathway: UMP from uracil
Step 1 of 1: Uracil phosphoribosyltransferase, gene upp (swp_1819), UniProt B8CN81, EC 2.4.2.9
  UMP + diphosphate = 5-phospho-alpha-D-ribose 1-diphosphate + uracil [RHEA:13017]
  Cofactors: Mg(2+)
  Regulation: Allosterically activated by GTP.
  Evidence for the pathway: by sequence model

Sub-pathway: UMP from uridine
Step 1 of 1: Uridine kinase, gene udk (swp_2836), UniProt B8CPI6, EC 2.7.1.48
  uridine + ATP = UMP + ADP + H(+) [RHEA:16825]
  cytidine + ATP = CMP + ADP + H(+) [RHEA:24674]
  Location: Cytoplasm
  Evidence for the pathway: by sequence model
